ABCA3
Organism: Homo sapiens
Identifier: Q99758
Protein name: Phospholipid-transporting ATPase ABCA3

Regulation collected from pathway and interaction resources:
- Signalling regulators without a cited paper, each activates ABCA3: ESR1 [Wang]
- SALL4 (Sal-like protein 4) induces transcription of ABCA3 [DoRothEA-A, ExTRI, HTRI, HTRIdb, NTNU.Curated, SIGNOR, TRRUST, DoRothEA confidence A; PMID 21526180, 23432194]
- SREBF1 (Sterol regulatory element-binding protein 1) induces transcription of ABCA3 [ExTRI, NTNU.Curated, Pavlidis2021, TFactS, DoRothEA confidence D; PMID 17890326]
- SREBF2 (Sterol regulatory element-binding protein 2) induces transcription of ABCA3 [ExTRI, NTNU.Curated, Pavlidis2021; PMID 17890326]
- Small molecules without a cited paper, each acts on ABCA3: 5291 [CancerDrugsDB]

Intercellular roles and location: cell surface, intracellular, receptor, transmembrane, transporter